MNXR169778: reaction in the MetaNetX namespace

Reaction: an (E)-omega-(methylsulfanyl)-alkanal oxime + reduced [NADPH--hemoprotein reductase] + O2 = oxidized [NADPH--hemoprotein reductase] + a (1E)-1-aci-nitro-omega-(methylsulfanyl)alkane + H2O
Not balanced or not checked.
Compounds:
- an (E)-omega-(methylsulfanyl)-alkanal oxime (MNXM1088849; rheaP:13114)
- reduced [NADPH--hemoprotein reductase] (MNXM1090405; rheaG:11964)
- O2 (MNXM735438; chebi:15379), O2, charge 0, SMILES O=O
- oxidized [NADPH--hemoprotein reductase] (MNXM1090406; rheaG:11965)
- a (1E)-1-aci-nitro-omega-(methylsulfanyl)alkane (MNXM1560850; rheaP:18239)
- H2O (WATER; mnx:WATER), H2O, charge 0, SMILES [H]O[H]

The same reaction in each source database:
- Rhea 51996: an (E)-omega-(methylsulfanyl)-alkanal oxime + reduced [NADPH--hemoprotein reductase] + O2 = a (1E)-1-aci-nitro-omega-(methylsulfanyl)alkane + oxidized [NADPH--hemoprotein reductase] + H2O + H(+)
